bosutinib
organism not stated, Comparative Toxicogenomics Database, MeSH C471992

Bosutinib results in decreased activity of protein:
- CHEK2, LCK, PIM2, SRC (PMID 17114238)
- MAP3K2 (PMID 23134735)

Interactions in context:
- bosutinib inhibits the reaction [MAP3K2 protein results in increased hydrolysis of Adenosine Triphosphate] (PMID 23134735)
